SMURF2 (Homo sapiens): relations recorded in PhosphoSitePlus

SMURF2 has its phosphorylation controlled by ATM [PMID 33097595].